The multi-targeted tyrosine kinase inhibitor vandetanib plays a bifunctional role in non-small cell lung cancer cells
The multi-targeted tyrosine kinase inhibitor vandetanib plays a bifunctional role in non-small cell lung cancer cells. Yan Zhou, et al. Sci Rep. 2015;5:8629. PMC4342569, F8

Under normal culture conditions, growth factors (GF) interact with RTK, which then activates the Rho GTPase-JNK signaling pathway required for cell migration and invasion (left). Following vandetanib treatment, the fibroblastic morphology of Calu-6 cells is altered to a ‘cobble-stone'-like phenotype, and the capacity for cell migration and invasion is suppressed through inhibition of Rho GTPase-JNK signaling. Vandetanib also increases ROS levels, inducing autophagy and leading to chemoresistance. NAC or autophagy inhibitors enhance the chemosensitivity of cells to vandetanib (right).

Possible Homo sapiens genes, matched automatically to the figure's text: RET, RHO, UNK
